Tuberous sclerosis complex
KEGG disease H00915
Also called: Bourneville-Pringle disease
Category: Congenital malformation

Tuberous sclerosis complex (TSC), also known as Bourneville-Pringle disease, is a rare, slowly progressive genetic disorder characterized by pervasive benign tumors in most organ systems including the brain, skin, kidney, liver, lung, and heart, which is inherited in an autosomal dominant manner. Patients with TSC are frequently diagnosed with comorbid neurological disorders, including epilepsy, intellectual disability, behavioral dysregulation, sleep disorders, and autism spectrum disorders (ASD). TSC most often results from spontaneous genetic mutations in one or two genes, TSC1 and TSC2, which encode hamartin and tuberin, respectively. These gene products form a physical and functional complex to limit activation of the mammalian target rapamycin (mTOR) complex 1. When these genes are deficient, mTOR complex 1 is constitutively up-regulated, leading to uncontrolled cell growth and protein synthesis.

Genes:
  (TSC1) TSC1 (TSC complex subunit 1)
  (TSC2) TSC2 (TSC complex subunit 2)

Pathways:
  mTOR signaling pathway (hsa04150)

Networks:
  mTOR signaling (nt06522)

Drugs:
  Cannabidiol

Classification:
  Human diseases in ICD-11 classification > 20 Developmental anomalies > Multiple developmental anomalies or syndromes > LD2D  Phakomatoses or hamartoneoplastic syndromes
  Pathway-based classification of diseases > Signal transduction > nt06522  mTOR signaling

Cross-references:
  ICD-11: LD2D.2
  MeSH: D014402
  OMIM: 191100 613254

References:
  Hallett L et al. Burden of disease and unmet needs in tuberous sclerosis complex with neurological manifestations: systematic review. Curr Med Res Opin 27:1571-83 (2011) PMID:21692602 [description. gene]
  Tsai P and Sahin M. Mechanisms of neurocognitive dysfunction and therapeutic considerations in tuberous sclerosis complex. Curr Opin Neurol 24:106-13 (2011) PMID:21301339 [description. gene]
  Borkowska J et al. Tuberous sclerosis complex: tumors and tumorigenesis. Int J Dermatol 50:13-20 (2011) PMID:21182496 [description. gene]
  van Slegtenhorst M et al. Identification of the tuberous sclerosis gene TSC1 on chromosome 9q34. Science 277:805-8 (1997) PMID:9242607 [TSC1]
  Kumar A et al. A de novo frame-shift mutation in the tuberin gene. Hum Mol Genet 4:1471-2 (1995) PMID:7581393 [TSC2]
